Glycolysis in Renibacterium salmoninarum (strain ATCC 33209 / DSM 20767 / JCM 11484 / NBRC 15589 / NCIMB 2235)

Class: Carbohydrate degradation

Sub-pathway: pyruvate from D-glyceraldehyde 3-phosphate
Step 2 of 5: Phosphoglycerate kinase, gene pgk (RSal33209_2270), UniProt A9WT63, EC 2.7.2.3
  (2R)-3-phosphoglycerate + ATP = (2R)-3-phospho-glyceroyl phosphate + ADP [RHEA:14801]
  Location: Cytoplasm
  Evidence for the pathway: by sequence model
